Regulated entity: LAT2
Type: protein
Organism: Homo sapiens
Identifier: Q9GZY6
Protein name: Linker for activation of T-cells family member 2

Curated causal relations that act on it:
SYK (Tyrosine-protein kinase SYK) up-regulates the activity of LAT2 by phosphorylation at Tyr136 (EDDDANSyENVLICK), Tyr233 (EEDGEPDyVNGEVAA), Tyr193 (EDEESEDyQNSASIH).
  Evidence (PMID 14722116; Mus musculus, A20 cell): Our results indicated that human LAB was primarily phosphorylated on three membrane-distal tyrosines, Tyr(136), Tyr(193), and Tyr(233). Mutation of these three tyrosines abolished Grb2 binding and LAB function. Our data suggested that these tyrosines are the most important tyrosines for LAB function.The dramatic reduction in phosphorylation of the LAB Y233F mutant suggested that Tyr233 is a primary target of the Syk family kinases.